Organism: Homo sapiens

Regulation collected from pathway and interaction resources:
1. AR (Androgen receptor) regulates transcription of [this gene product] [HTRIdb; PMID 20610535]
2. EPAS1 (Endothelial PAS domain-containing protein 1) regulates transcription of [this gene product] [PAZAR, ReMap, DoRothEA confidence B; PMID 20061373]
3. SP1 (Transcription factor Sp1) induces transcription of [this gene product] [TRRUST, DoRothEA confidence D; PMID 21829524]
4. USF1 (Upstream stimulatory factor 1) induces transcription of [this gene product] [DoRothEA-A, HTRI, HTRIdb, TRRUST, DoRothEA confidence A; PMID 16488890]
5. USF2 (Upstream stimulatory factor 2) induces transcription of [this gene product] [DoRothEA-A, HTRI, HTRIdb, TRRUST, DoRothEA confidence A; PMID 16488890]
6. hsa-miR-122a;hsa-miR-122 targets the mRNA of [this gene product] [miRTarBase; PMID 23178710]
7. hsa-miR-30e-5p;hsa-miR-30e targets the mRNA of [this gene product] [miRTarBase; PMID 26966067]
8. Binding partners, no direction known: [this gene product] [DIP, HINT, IntAct; PMID 24207127, 15456751]

Intercellular roles and location: intracellular

Target: P4HA1
Identifier: P13674
Protein name: Prolyl 4-hydroxylase subunit alpha-1